Equation: benzylmalonyl-CoA + O2 + H(+) = (E)-cinnamoyl-CoA + H2O2 + CO2
Left side:
- benzylmalonyl-CoA [benzylmalonyl-CoA(5−)]: CHEBI:188360; formula C31H39N7O19P3S, charge -5; SMILES CC(C)(COP(=O)([O-])OP(=O)([O-])OC[C@H]1O[C@@H](n2cnc3c(N)ncnc32)[C@H](O)[C@@H]1OP(=O)([O-])[O-])[C@@H](O)C(=O)NCCC(=O)NCCSC(=O)C(Cc1ccccc1)C(=O)[O-]
- O2 [dioxygen]: CHEBI:15379; formula O2, charge 0; SMILES O=O
- H(+) [hydron]: CHEBI:15378; formula H, charge 1; SMILES [H+]
Right side:
- (E)-cinnamoyl-CoA [(E)-cinnamoyl-CoA(4−)]: CHEBI:57252; formula C30H38N7O17P3S, charge -4; SMILES CC(C)(COP(=O)([O-])OP(=O)([O-])OC[C@H]1O[C@@H](n2cnc3c(N)ncnc32)[C@H](O)[C@@H]1OP(=O)([O-])[O-])[C@@H](O)C(=O)NCCC(=O)NCCSC(=O)/C=C/c1ccccc1
- H2O2 [hydrogen peroxide]: CHEBI:16240; formula H2O2, charge 0; SMILES OO
- CO2 [carbon dioxide]: CHEBI:16526; formula CO2, charge 0; SMILES O=C=O
Reaction SMILES (left to right): CC(C)(COP(=O)([O-])OP(=O)([O-])OC[C@H]1O[C@@H](N2C=NC3=C2N=CN=C3N)[C@H](O)[C@@H]1OP(=O)([O-])[O-])[C@@H](O)C(=O)NCCC(=O)NCCSC(=O)C(CC1=CC=CC=C1)C(=O)[O-].O=O.[H+]>>CC(C)(COP(=O)([O-])OP(=O)([O-])OC[C@H]1O[C@@H](N2C=NC3=C2N=CN=C3N)[C@H](O)[C@@H]1OP(=O)([O-])[O-])[C@@H](O)C(=O)NCCC(=O)NCCSC(=O)/C=C/C1=CC=CC=C1.[H]OO[H].O=C=O
Status: approved, chemically balanced.

Enzymes curated in Swiss-Prot (1 proteins, 1 organisms):
- Aromatoleum aromaticum (strain DSM 19018 / LMG 30748 / EbN1) (Azoarcus sp. (strain EbN1)): iaaF (Q5P5Z9; experimental; PMID:34059946)

Literature: PMID:34059946

Enzyme classification: EC 1.3.3.17, benzylmalonyl-CoA dehydrogenase
Cross-references: MetaCyc RXN-22821
Rhea entry RHEA:69751.
